Caption: The revised bacterial F420 biosynthesis pathway. The revised pathway is a modified scheme showing that phosphoenolpyruvate (PEP) acts as the substrate for the FbiD/CofC enzymes to produce enolpyruvyl-diphospho-5ʹ-guanosine (EPPG) or enolpyruvyl-diphospho-5ʹ-adenosine (EPPA) (in the case of CofC). The immediate reaction product formed from Fo and EPPG/EPPA is dehydro-F420-0, which is reduced to F420-0 through the newly described reductase activity of the C-terminal domain of FbiB in mycobacteria. A separate enzyme in archaea and some bacteria is expected to catalyze this reduction step (CofX). FbiB/CofE subsequently adds a poly-γ-glutamate tail to form F420. “Fbi” refers to bacterial proteins, whereas “Cof” represents archaeal ones
Paper: A revised biosynthetic pathway for the cofactor F420 in prokaryotes. Ghader Bashiri, et al. Nat Commun. 2019;10:1558. PMC6450877, F6
Pathway figure: The revised bacterial F420 biosynthesis pathway
